The activation of the type I IFN response impairs the activity and function of the small RNA biogenesis pathway
Crosstalk Between Mammalian Antiviral Pathways. Samir F. Watson, et al. Noncoding RNA. 2019 Mar;5(1):29. PMC6468734, Figure 3

The activation of the type I IFN response impairs the activity and function of the small RNA biogenesis pathway. The microprocessor complex binding affinity and cleavage activity of pri-miRNA substrates is reduced upon IFN expression activation. IFNs also reduce Dicer protein levels and impair its cleavage activity. The function of the RISC complex is also modulated by the IFN response by poly-ADP-ribosylation of the essential component Ago2. The RLR LGP2 interferes with recognition and cleavage activity of Dicer on dsRNAs.

Automatic matches of the figure's words to Homo sapiens gene names (unchecked): DICER1, DROSHA, DHX58, SCPEP1
